5-carboxyfluorescein diacetate
Homo sapiens, Comparative Toxicogenomics Database, MeSH C084577

Interactions in context:
- ABCC1 protein affects the export of 5-carboxyfluorescein diacetate (PMID 15744065)
- Cyclosporine inhibits the reaction [ABCC1 protein affects the export of 5-carboxyfluorescein diacetate] (PMID 16636798)
- Indomethacin inhibits the reaction [ABCC1 protein affects the export of 5-carboxyfluorescein diacetate] (PMID 16636798)
- Verapamil inhibits the reaction [ABCC1 protein affects the export of 5-carboxyfluorescein diacetate] (PMID 16636798)
- ABCC2 protein alternative form results in increased abundance of 5-carboxyfluorescein diacetate (PMID 22027652)
- Indomethacin inhibits the reaction [ABCC2 protein affects the export of 5-carboxyfluorescein diacetate] (PMID 16636798)
- Verapamil inhibits the reaction [ABCC2 protein affects the export of 5-carboxyfluorescein diacetate] (PMID 16636798)
- Cyclosporine inhibits the reaction [ABCC3 protein affects the export of 5-carboxyfluorescein diacetate] (PMID 16636798)
- Indomethacin inhibits the reaction [ABCC3 protein affects the export of 5-carboxyfluorescein diacetate] (PMID 16636798)
- Verapamil inhibits the reaction [ABCC3 protein affects the export of 5-carboxyfluorescein diacetate] (PMID 16636798)
